A KEGG ortholog group

Diseases
Hereditary spastic paraplegia (H00266)

Functional classification
KEGG Orthology (KO) > Brite Hierarchies > Protein families: genetic information processing > Membrane trafficking
Membrane trafficking > Endoplasmic reticulum (ER) - Golgi transport > Others > Others

The ortholog described above: ADP-ribosylation factor-like protein 6-interacting protein 1
KEGG ortholog K24864
Symbol: ARL6IP1

Genes in model organisms
Homo sapiens (human): ARL6IP1
Mus musculus (house mouse): Arl6ip1
Drosophila melanogaster (fruit fly): Arl6IP1
Rattus norvegicus (rat): Arl6ip1
Danio rerio (zebrafish): arl6ip1

References
Pettersson M et al. Characterization, chromosomal localization, and expression during hematopoietic differentiation of the gene encoding Arl6ip, ADP-ribosylation-like factor-6 interacting protein (ARL6). Genomics 68:351-4 (2000) doi:10.1006/geno.2000.6278
